# Cend1 (cell cycle exit and neuronal differentiation 1)

Organism: Mus musculus
Source: PhosphoSitePlus regulatory sites

Modified sites with a known effect (1):
- S10 phosphorylation: SRGKSASsPKPDTKV | domain CEND1 | function: protein degradation; ubiquitination | PMID 35732922

Protein type: Membrane protein, integral
UniProt: Q9JKC6
